Slxl1 (MGI:MGI:1922390)
GO-CAM causal activity model. Organism: Mus musculus.

Annotated activities:
- Slxl1 acts causally upstream of or within single fertilization [PMID 23028340]
- Slxl1 acts causally upstream of or within spermatid differentiation [PMID 23028340]
- Slxl1 acts causally upstream of or within spermatid development (occurs in sperm) [PMID 20739462]
- Slxl1 acts causally upstream of or within binding of sperm to zona pellucida [PMID 21698294]
- Slxl1 acts causally upstream of or within regulation of gene expression [PMID 23028340]
- Slxl1 acts causally upstream of or within sex determination [PMID 23028340]
- Slxl1 has protein binding; input Dkkl1; occurs in sperm [PMID 21698294]
Other statements:
- Slxl1 (located in acrosomal vesicle (part of sperm)) [PMID 21698294]
- Slxl1 (located in cytoplasm) [PMID 23028340]